A biosynthetic gene cluster
Organism: Desmonostoc sp. PCC 7906 (NCBI taxon 1181)
Biosynthetic class: ribosomal, RiPP; other ('Alkaloid')
Locus: MK806443.1, positions 1-14448. Evidence linking the locus to the compound: Heterologous expression
Annotation: completeness unknown, quality questionable.

Genes, in cluster order
QGA72582.1 (227 aa, + strand): putative restriction endonuclease
musC (QGA72583.1; 301 aa, - strand): MusC
musG (QGA72584.1; 461 aa, - strand): MusG. predicted role: biosynthetic, additional; domains PF00881
musD (QGA72585.1; 781 aa, - strand): MusD. predicted role: biosynthetic; domains Cyanobactin_D_RRE, Goadsporin_CD_RRE, NHLP_CD_RRE, YcaO, TIGR03604
musE (QGA72586.1; 66 aa, - strand): MusE
musA (QGA72587.1; 706 aa, + strand): MusA. predicted role: biosynthetic; domains Peptidase_S8, cyanobactin_synth
musH (QGA72588.1; 544 aa, + strand): MusH. predicted role: biosynthetic; domain order oMT
musB (QGA72589.1; 66 aa, + strand): MusB. predicted role: biosynthetic, additional; domains triceptide_precursor
musF1 (QGA72590.1; 300 aa, + strand): MusF1
musF2 (QGA72591.1; 303 aa, + strand): MusF2
musC2 (QGA72592.1; 70 aa, + strand): MusC2

References: PMID 31674754, doi:10.1016/0040-4039(95)00724-Q, doi:10.1021/acschembio.9b00620

This cluster makes muscoride A (MIBiG BGC0002485).

Compounds
muscoride A: C28H40N4O5, 512.2999 Da; SMILES CC1=C(N=C(O1)C2CCCN2C(=O)C(C(C)C)NC(C)(C)C=C)C3=NC(=C(O3)C)C(=O)OCC=C(C)C; structure evidence: NMR [doi:10.1016/0040-4039(95)00724-Q]; Mass spectrometry [doi:10.1021/acschembio.9b00620]; database ids npatlas:NPA012082